Participants:
- UTP [UTP(4−)] (inside): CHEBI:46398; formula C9H11N2O15P3, charge -4; SMILES O=c1ccn([C@@H]2O[C@H](COP(=O)([O-])OP(=O)([O-])OP(=O)([O-])[O-])[C@@H](O)[C@H]2O)c(=O)[nH]1
- CTP [CTP(4−)] (outside): CHEBI:37563; formula C9H12N3O14P3, charge -4; SMILES Nc1ccn([C@@H]2O[C@H](COP(=O)([O-])OP(=O)([O-])OP(=O)([O-])[O-])[C@@H](O)[C@H]2O)c(=O)n1
- UTP [UTP(4−)] (outside): CHEBI:46398; formula C9H11N2O15P3, charge -4; SMILES O=c1ccn([C@@H]2O[C@H](COP(=O)([O-])OP(=O)([O-])OP(=O)([O-])[O-])[C@@H](O)[C@H]2O)c(=O)[nH]1
- CTP [CTP(4−)] (inside): CHEBI:37563; formula C9H12N3O14P3, charge -4; SMILES Nc1ccn([C@@H]2O[C@H](COP(=O)([O-])OP(=O)([O-])OP(=O)([O-])[O-])[C@@H](O)[C@H]2O)c(=O)n1
Reaction SMILES (left to right): O=C1C=CN([C@@H]2O[C@H](COP(=O)([O-])OP(=O)([O-])OP(=O)([O-])[O-])[C@@H](O)[C@H]2O)C(=O)N1.NC1=NC(=O)N([C@@H]2O[C@H](COP(=O)([O-])OP(=O)([O-])OP(=O)([O-])[O-])[C@@H](O)[C@H]2O)C=C1>>O=C1C=CN([C@@H]2O[C@H](COP(=O)([O-])OP(=O)([O-])OP(=O)([O-])[O-])[C@@H](O)[C@H]2O)C(=O)N1.NC1=NC(=O)N([C@@H]2O[C@H](COP(=O)([O-])OP(=O)([O-])OP(=O)([O-])[O-])[C@@H](O)[C@H]2O)C=C1
Status: approved, transport across a membrane, chemically balanced.

Enzymes curated in Swiss-Prot (5 proteins, 3 organisms):
- Homo sapiens (Human): SLC25A36, Solute carrier family 25 member 36 (Q96CQ1; experimental; PMID:25320081); SLC25A33, Solute carrier family 25 member 33 (Q9BSK2; experimental; PMID:25320081)
- Bos taurus (Bovine): SLC25A33, Solute carrier family 25 member 33 (Q1LZB3; by similarity)
- Mus musculus (Mouse): Slc25a33, Solute carrier family 25 member 33 (Q3TZX3; by similarity); Slc25a36, Solute carrier family 25 member 36 (Q922G0; by similarity)

Literature: PMID:25320081

These participants make up RHEA:73531: UTP(in) + CTP(out) = UTP(out) + CTP(in)
